Organism: Bordetella bronchiseptica (strain ATCC BAA-588 / NCTC 13252 / RB50) (Alcaligenes bronchisepticus)

Sub-pathway: L-methionine from L-homocysteine (MetE route)
Step 1 of 1: 5-methyltetrahydropteroyltriglutamate--homocysteine methyltransferase, gene metE (BB2079), UniProt Q7WKM7, EC 2.1.1.14
  5-methyltetrahydropteroyltri-L-glutamate + L-homocysteine = tetrahydropteroyltri-L-glutamate + L-methionine [RHEA:21196]
  Cofactors: Zn(2+)
  Evidence for the pathway: by sequence model

Sub-pathway: O-succinyl-L-homoserine from L-homoserine
Step 1 of 1: Homoserine O-succinyltransferase, gene metXS (BB4554), UniProt Q7WES8, EC 2.3.1.46
  L-homoserine + succinyl-CoA = O-succinyl-L-homoserine + CoA [RHEA:22008]
  Location: Cytoplasm
  Function: Transfers a succinyl group from succinyl-CoA to L-homoserine, forming succinyl-L-homoserine.
  Evidence for the pathway: by sequence model

Pathway: L-methionine biosynthesis via de novo pathway (amino-acid biosynthesis) in Bordetella bronchiseptica (strain ATCC BAA-588 / NCTC 13252 / RB50) (Alcaligenes bronchisepticus).
